# IRAG1
Organism: Homo sapiens
Identifier: Q9Y6F6
Protein name: Inositol 1,4,5-triphosphate receptor associated 1

Regulation collected from pathway and interaction resources:
PRKG1 (cGMP-dependent protein kinase 1) activates IRAG1 [HINT, HPRD, HPRD-phos, KEGG, Lit-BM-17, PhosphoPoint, PhosphoSite, REACH, Reactome, Sparser, Wang, iPTMnet, phosphoELM; PMID 10724174, 11309393, 16990611]
AR (Androgen receptor) regulates transcription of IRAG1 [HTRIdb; PMID 20610535]
BTF3 (Transcription factor BTF3) represses transcription of IRAG1 [TRRUST; PMID 17312387]
Phosphorylation at Ser607 by PRKG1 [KEA; PMID 11309393]
Phosphorylation at Ser625 by PRKG1 [HPRD, KEA; PMID 11309393]
Phosphorylation at Ser689 by PRKG1 [Reactome, phosphoELM; PMID 11309393]
Phosphorylation at Ser696 by PRKG1 [KEA; PMID 11309393]
Phosphorylation at Ser716 by PRKG1 [HPRD, phosphoELM]

Intercellular roles and location: cell surface, intracellular, transmembrane